# S-methyl-5-thio-D-ribulose 1-phosphate 1,3-isomerase
KEGG reaction R12719

[Equation]
S-Methyl-5-thio-D-ribulose 1-phosphate <=> S-Methyl-1-thio-D-ribulose 5-phosphate

[Compounds]
S-Methyl-5-thio-D-ribulose 1-phosphate (C04582, C6H13O7PS)
S-Methyl-1-thio-D-ribulose 5-phosphate (C22360)

[Enzymes]
S-methyl-5-thioribulose 1-phosphate isomerase (EC 5.3.3.23)
